Type I PIP kinases (1-phosphatidylinositol-4-phosphate 5-kinase family)
Organism: Homo sapiens
Source: scConnect, family

Members (2):
- PIP5K1A, PIP5K1C